# SNARE complex (Snap25, Stx1a, Syt1, Vamp2)
Organism: Rattus norvegicus
Source: CORUM 5.0

Subunits:
1. Snap25
2. Stx1a
3. Syt1
4. Vamp2